# 6beta-Hydroxy-17beta-estradiol
KEGG compound C03935
Also called: 6beta-Hydroxyestradiol-17beta

## Properties
Formula: C18H24O3
Exact mass: 288.1725
Mol weight: 288.38

## Reactions
Estradiol-17beta + Reduced acceptor + Oxygen <=> 6beta-Hydroxy-17beta-estradiol + Acceptor + H2O (R03086, EC 1.14.99.11)

## Pathways
Steroid hormone biosynthesis (map00140)

## Classification
Compounds with biological roles > Steroids > 18-Carbon atoms > Estrane derivatives
Lipids > ST  Sterol lipids > ST02 Steroids > ST0201 C18 steroids (estrogens) and derivatives

## Cross-references
PubChem: 6661
ChEBI: 16784
LIPIDMAPS: LMST02010031
J-GLOBAL: J824.125B
